Reaction: 2-(methylsulfanyl)-N6-[(2Z)-5-hydroxy-3-methylbut-2-en-1-yl]-adenosine37 in tRNA (MNXM22211) + H2O (WATER) = O2 (MNXM735438) + 2-(methylsulfanyl)-N6-prenyladenosine37 in tRNA (MNXM96316)
Not balanced or not checked.

The same reaction in each source database:
- ModelSEED: O2 + 2 H+ + ms2i6A = H2O + 2-methylthio-cis-ribozeatin

Names: tRNA-(2-methylthio-N-6-(cis-hydroxy)isopentenyl adenosine)-hydroxylase activity; 2-methylthio-cis-ribozeatin hydroxylase activity; RXN-10751.c; tRNA-(2-methylthio-N-6-(cis-hydroxy)isopentenyladenosine)-hydroxylase activity; tRNA-(ms2io6A)-hydroxylase activity

Source identifiers: ModelSEED rxn21099
MetaNetX MNXR175821
